Pathway figure: Proline biosynthetic pathway in chrysanthemum under dehydration
Paper: Transcriptome sequencing and whole genome expression profiling of chrysanthemum under dehydration stress. Yanjie Xu, et al. BMC Genomics. 2013;14:662-662. PMC3849779, F6

Caption: Proline biosynthetic pathway in chrysanthemum under dehydration. P5CS, pyrroline-5-carboxylate synthetase; P5CR: pyrroline-5-carboxylate reductase; ProDH, proline dehydrogenase; OAT, ornithine aminotransferase. Genes in red and blue mean up- and down-regulated by dehydration, respectively. Numbers in brackets represent numbers of unique transcript regulated by dehydration stress.
